Pathway figure: Path-Act-Network constructed based on gene ontology (GO) and pathway analysis results
Paper: Transcriptome sequencing identifies genes associated with invasion of ovarian cancer. Xiandong Peng, et al. J Int Med Res. 2020 Sep;48(9):0300060520950912. PMC7780583, F2

Caption: The Path-Act-Network constructed based on gene ontology (GO) and pathway analysis results. Red represents the significant GO terms or pathways of upregulated genes; Green represents the significant GO terms or pathways of downregulated genes.
